# transmembrane and ubiquitin-like domain-containing protein
KEGG ortholog K23340
Symbol: TMUB

Functional classification:
- KEGG Orthology (KO) > Brite Hierarchies > Protein families: genetic information processing > Ubiquitin system
- Ubiquitin system > Ubiquitin ligases (E3) > Multi subunit type E3 > ERAD complex

Genes in model organisms:
- Homo sapiens (human): TMUB2, TMUB1
- Mus musculus (house mouse): Tmub1, Tmub2
- Caenorhabditis elegans (nematode): B0303.4
- Rattus norvegicus (rat): Tmub2, Tmub1
- Danio rerio (zebrafish): tmub2, tmub1

Cross-references:
- TC: 8.A.62.1

References:
- Jo Y et al. Membrane-associated ubiquitin ligase complex containing gp78 mediates sterol-accelerated degradation of 3-hydroxy-3-methylglutaryl-coenzyme A reductase. J Biol Chem 286:15022-31 (2011) doi:10.1074/jbc.M110.211326
